ERI3 (ERI1 exoribonuclease family member 3)
Signalling relations curated in SPIKE. Organism: Homo sapiens.

- Interacts with: PRNP (IP) [PMID 16713569]